Curated chemical-gene interactions, Comparative Toxicogenomics Database
Organism: Channa punctata

Effects on cell and tissue processes:
- [Arsenic Trioxide results in increased lipid oxidation] which results in increased abundance of the compound, in Liver (PMID 28573351)
- Plant Extracts affects the reaction [[Arsenic Trioxide results in increased lipid oxidation] which results in increased abundance of the compound], in Liver (PMID 28573351)

Compound: Malondialdehyde (MeSH D008315)
